MNXR157129: Triacylglycerol nC181d9 exchange

Reaction: Triacylglycerol nC181d9 (MNXM1094220) [side 1] = Triacylglycerol nC181d9 (MNXM1094220) [side 2]
Mass and charge balanced. Transport between compartments.

The same reaction in each source database:
- BiGG EX_tag181d9_e (Triacylglycerol nC181d9 exchange): Triacylglycerol  nC181d9 [model boundary] = Triacylglycerol  nC181d9 [extracellular]
